MNXR110100: magnesium-protoporphyrin-IX 13-monomethyl ester,S-adenosyl-L-methionine:H2O oxidoreductase (hydroxylating)

Reaction: 5'-deoxyadenosine + Mg-13(1)-oxoprotoporphyrin 13-monomethyl ester + H(+) + L-methionine = S-adenosyl-L-methionine + Mg-13(1)-hydroxyprotoporphyrin 13-monomethyl ester
Mass and charge balanced.
Compounds:
- 5'-deoxyadenosine (MNXM1103313; chebi:17319), C10H13N5O3, charge 0, SMILES C[C@H]1O[C@@H](N2C=NC3=C2N=CN=C3N)[C@H](O)[C@@H]1O
- Mg-13(1)-oxoprotoporphyrin 13-monomethyl ester (MNXM1352; chebi:60490), C35H31MgN4O5, charge -1, SMILES C=CC1=C(C)C2=CC3=[N+]4C(=CC5=C(C(=O)CC(=O)OC)C(C)=C6C=C7C(C=C)=C(C)C8=[N+]7[Mg-2]4(N2C1=C8)N65)C(CCC(=O)[O-])=C3C
- H(+) (MNXM1; mnx:PROTON), H, charge 1, SMILES [H+]
- L-methionine (MNXM738804; chebi:57844), C5H11NO2S, charge 0, SMILES CSCC[C@H]([NH3+])C(=O)[O-]
- S-adenosyl-L-methionine (MNXM1363767; chebi:59789), C15H23N6O5S, charge 1, SMILES C[S+](CC[C@H]([NH3+])C(=O)[O-])C[C@H]1O[C@@H](N2C=NC3=C2N=CN=C3N)[C@H](O)[C@@H]1O
- Mg-13(1)-hydroxyprotoporphyrin 13-monomethyl ester (MNXM60922; chebi:60489), C35H33MgN4O5, charge -1, SMILES C=CC1=C(C)C2=CC3=[N+]4C(=CC5=C(C(O)CC(=O)OC)C(C)=C6C=C7C(C=C)=C(C)C8=[N+]7[Mg-2]4(N2C1=C8)N65)C(CCC(=O)[O-])=C3C
EC numbers: 1.21.98.3 (anaerobic magnesium-protoporphyrin IX monomethyl ester cyclase)

The same reaction in each source database:
- KEGG R06269 (magnesium-protoporphyrin-IX 13-monomethyl ester,S-adenosyl-L-methionine:H2O oxidoreductase (hydroxylating)): 13(1)-Hydroxy-magnesium-protoporphyrin IX 13-monomethyl ester + S-Adenosyl-L-methionine <=> 13(1)-Oxo-magnesium-protoporphyrin IX 13-monomethyl ester + 5'-Deoxyadenosine + L-Methionine
- MetaCyc RXN-8798: S-adenosyl-L-methionine + 131-hydroxy-magnesium-protoporphyrin IX 13-monomethyl ester => 131-oxo-magnesium-protoporphyrin IX 13-monomethyl ester + 5'-deoxyadenosine + L-methionine + H+
- Rhea 49104: Mg-13(1)-hydroxyprotoporphyrin 13-monomethyl ester + S-adenosyl-L-methionine = Mg-13(1)-oxoprotoporphyrin 13-monomethyl ester + 5'-deoxyadenosine + L-methionine + H(+)
